TMEM160 (transmembrane protein 160)
Signalling relations curated in SPIKE. Organism: Homo sapiens.

Interacts with: MAP1LC3A [PMID 20562859]; GABARAPL1 [PMID 20562859]